Lipid Peroxides
Rattus norvegicus, Comparative Toxicogenomics Database, MeSH D008054

Interactions in context:
- APP protein modified form results in increased abundance of Lipid Peroxides (PMID 25654502)
- Resveratrol inhibits the reaction [APP protein modified form results in increased abundance of Lipid Peroxides] (PMID 25654502)
- KCNQ1OT1 mRNA promotes the reaction [Doxorubicin results in increased abundance of Lipid Peroxides] (PMID 34648132)
- METTL14 protein promotes the reaction [Doxorubicin results in increased abundance of Lipid Peroxides] (PMID 34648132)
- MIR7-1 mRNA inhibits the reaction [Doxorubicin results in increased abundance of Lipid Peroxides] (PMID 34648132)
- TFRC protein inhibits the reaction [MIR7-1 mRNA inhibits the reaction [Doxorubicin results in increased abundance of Lipid Peroxides]] (PMID 34648132)

Effects on cell and tissue processes:
- 5,7,3',4'-tetramethylluteolin inhibits the reaction [[lead acetate results in increased detection of oxidative stress] which results in increased abundance of Lipid Peroxides], in Cerebral Cortex (PMID 32208856)
- [[Cadmium Chloride results in increased abundance of Cadmium] which results in increased detection of oxidative stress] which results in increased abundance of Lipid Peroxides, in Kidney (PMID 35384154)
- corilagin inhibits the reaction [[Doxorubicin results in increased detection of oxidative stress] which results in increased abundance of Lipid Peroxides], in Heart, Mitochondria (PMID 34605098)
- [[Dietary Fats co-treated with Sucrose] results in increased detection of oxidative stress] which results in increased abundance of Lipid Peroxides, in Kidney (PMID 39986364)
- [Doxorubicin results in increased detection of oxidative stress] which results in increased abundance of Lipid Peroxides, in Heart, Mitochondria (PMID 34605098)
- Fish Oils inhibits the reaction [[Nitroprusside results in increased detection of oxidative stress] which results in increased abundance of Lipid Peroxides], in Liver (PMID 25964379)
- galangin inhibits the reaction [[[Cadmium Chloride results in increased abundance of Cadmium] which results in increased detection of oxidative stress] which results in increased abundance of Lipid Peroxides], in Kidney (PMID 35384154)
- gamma-sitosterol inhibits the reaction [[[Dietary Fats co-treated with Sucrose] results in increased detection of oxidative stress] which results in increased abundance of Lipid Peroxides], in Kidney (PMID 39986364)
- [Iron results in increased detection of oxidative stress] which results in increased abundance of Lipid Peroxides, in Liver (PMID 35247364)
- [lead acetate results in increased detection of oxidative stress] which results in increased abundance of Lipid Peroxides, in Cerebral Cortex (PMID 32208856)
- leonurine inhibits the reaction [[Iron results in increased detection of oxidative stress] which results in increased abundance of Lipid Peroxides], in Liver (PMID 35247364)
- Linseed Oil inhibits the reaction [[Nitroprusside results in increased detection of oxidative stress] which results in increased abundance of Lipid Peroxides], in Liver (PMID 25964379)
- Metformin inhibits the reaction [[[Dietary Fats co-treated with Sucrose] results in increased detection of oxidative stress] which results in increased abundance of Lipid Peroxides], in Kidney (PMID 39986364)
- [Nitroprusside results in increased detection of oxidative stress] which results in increased abundance of Lipid Peroxides, in Liver (PMID 25964379)
- Paraquat promotes the reaction [[Zinc results in increased detection of oxidative stress] which results in increased abundance of Lipid Peroxides], in Neostriatum (PMID 32060784)
- [Paraquat results in increased detection of oxidative stress] which results in increased abundance of Lipid Peroxides, in Neostriatum (PMID 32060784)
- [sodium arsenite results in increased detection of oxidative stress] which results in increased abundance of Lipid Peroxides, in Kidney (PMID 34006163)
- Zinc promotes the reaction [[Paraquat results in increased detection of oxidative stress] which results in increased abundance of Lipid Peroxides], in Neostriatum (PMID 32060784)
- [Zinc results in increased detection of oxidative stress] which results in increased abundance of Lipid Peroxides, in Neostriatum (PMID 32060784)
- [1,2-Dimethylhydrazine affects lipid catabolic process] which results in increased abundance of Lipid Peroxides, in Colon (PMID 32387197)
- [1,2-Dimethylhydrazine affects lipid catabolic process] which results in increased abundance of Lipid Peroxides, in Liver (PMID 32387197)
- [1-Methyl-4-phenylpyridinium affects lipid catabolic process] which results in increased abundance of Lipid Peroxides, in PC12 Cells (PMID 32763437, 33737050)
- 5-Methoxypsoralen inhibits the reaction [[Isoproterenol affects lipid catabolic process] which results in increased abundance of Lipid Peroxides], in Serum (PMID 35815753)
- 5-Methoxypsoralen inhibits the reaction [[Isoproterenol affects lipid catabolic process] which results in increased abundance of Lipid Peroxides], in Heart (PMID 35815753)
- [9,10-Dimethyl-1,2-benzanthracene affects lipid catabolic process] which results in increased abundance of Lipid Peroxides, in Plasma (PMID 33759307)
- [9,10-Dimethyl-1,2-benzanthracene affects lipid catabolic process] which results in increased abundance of Lipid Peroxides, in Mammary Glands, Animal (PMID 33759307)
- [9,10-Dimethyl-1,2-benzanthracene results in increased lipid catabolic process] which results in increased abundance of Lipid Peroxides, in Plasma (PMID 31476248)
- [9,10-Dimethyl-1,2-benzanthracene results in increased lipid catabolic process] which results in increased abundance of Lipid Peroxides, in Mammary Glands, Animal (PMID 31476248)
- [Acetic Acid affects lipid catabolic process] which results in increased abundance of Lipid Peroxides, in Stomach (PMID 33741339)
- Arbutin inhibits the reaction [[Ethanol affects lipid catabolic process] which results in increased abundance of Lipid Peroxides], in Liver (PMID 34346143)
- [Arsenic Trioxide affects lipid catabolic process] which results in increased abundance of Lipid Peroxides, in Serum (PMID 32920515)
- [Arsenic Trioxide affects lipid catabolic process] which results in increased abundance of Lipid Peroxides, in Kidney (PMID 32919218)
- betulin inhibits the reaction [[9,10-Dimethyl-1,2-benzanthracene affects lipid catabolic process] which results in increased abundance of Lipid Peroxides], in Plasma (PMID 33759307)
- betulin inhibits the reaction [[9,10-Dimethyl-1,2-benzanthracene affects lipid catabolic process] which results in increased abundance of Lipid Peroxides], in Mammary Glands, Animal (PMID 33759307)
- [butralin affects lipid catabolic process] which results in increased abundance of Lipid Peroxides, in Liver (PMID 32488703)
- [[Cadmium Chloride results in increased abundance of Cadmium] which results in increased lipid catabolic process] which results in increased abundance of Lipid Peroxides, in Kidney (PMID 35384154)
- [Carbon Tetrachloride affects lipid catabolic process] which results in increased abundance of Lipid Peroxides, in Liver (PMID 29233029)
- caryophyllene inhibits the reaction [[Ethylene Glycol affects lipid catabolic process] which results in increased abundance of Lipid Peroxides], in Kidney (PMID 34468068)
- [[Copper Sulfate results in increased abundance of Copper] which affects lipid catabolic process] which results in increased abundance of Lipid Peroxides, in Brain (PMID 32881150)
- crocin inhibits the reaction [[Arsenic Trioxide affects lipid catabolic process] which results in increased abundance of Lipid Peroxides], in Serum (PMID 32920515)
- [Dronabinol results in increased lipid catabolic process] which results in increased abundance of Lipid Peroxides, in Kidney (PMID 31081965)
- [Ethanol affects lipid catabolic process] which results in increased abundance of Lipid Peroxides, in Cerebellar Cortex, Subcellular Fractions (PMID 33314588)
- [Ethanol affects lipid catabolic process] which results in increased abundance of Lipid Peroxides, in Liver (PMID 34346143)
- Ethanol promotes the reaction [[[manganese chloride results in increased abundance of Manganese] which affects lipid catabolic process] which results in increased abundance of Lipid Peroxides], in Cerebellar Cortex, Subcellular Fractions (PMID 33314588)
- [Ethylene Glycol affects lipid catabolic process] which results in increased abundance of Lipid Peroxides, in Kidney (PMID 34468068)
- ferruginol inhibits the reaction [[Isoproterenol affects lipid catabolic process] which results in increased abundance of Lipid Peroxides], in Plasma (PMID 32946155)
- ferruginol inhibits the reaction [[Isoproterenol affects lipid catabolic process] which results in increased abundance of Lipid Peroxides], in Heart (PMID 32946155)
- ferulic acid inhibits the reaction [[[sodium arsenite results in increased abundance of Arsenic] which affects lipid catabolic process] which results in increased abundance of Lipid Peroxides], in Heart (PMID 31584213)
- galangin inhibits the reaction [[[Cadmium Chloride results in increased abundance of Cadmium] which results in increased lipid catabolic process] which results in increased abundance of Lipid Peroxides], in Kidney (PMID 35384154)
- geraniol inhibits the reaction [[Isoproterenol affects lipid catabolic process] which results in increased abundance of Lipid Peroxides], in Plasma (PMID 35608392)
- geraniol inhibits the reaction [[Isoproterenol affects lipid catabolic process] which results in increased abundance of Lipid Peroxides], in Heart (PMID 35608392)
- Glyburide inhibits the reaction [[Streptozocin affects lipid catabolic process] which results in increased abundance of Lipid Peroxides], in Plasma (PMID 33724628)
- Glyburide inhibits the reaction [[Streptozocin affects lipid catabolic process] which results in increased abundance of Lipid Peroxides], in Pancreas (PMID 33724628)
- [Isoproterenol affects lipid catabolic process] which results in increased abundance of Lipid Peroxides, in Plasma (PMID 32946155, 35608392)
- [Isoproterenol affects lipid catabolic process] which results in increased abundance of Lipid Peroxides, in Heart (PMID 32946155, 35608392, 35815753)
- [Isoproterenol affects lipid catabolic process] which results in increased abundance of Lipid Peroxides, in Serum (PMID 35815753)
- [[manganese chloride results in increased abundance of Manganese] which affects lipid catabolic process] which results in increased abundance of Lipid Peroxides, in Cerebellar Cortex, Subcellular Fractions (PMID 33314588)
- myrsinoic acid B inhibits the reaction [[Streptozocin affects lipid catabolic process] which results in increased abundance of Lipid Peroxides], in Hippocampus (PMID 34352274)
- [Paraquat affects lipid catabolic process] which results in increased abundance of Lipid Peroxides, in Lung (PMID 28696894)
- piperlongumine inhibits the reaction [[Streptozocin affects lipid catabolic process] which results in increased abundance of Lipid Peroxides], in Plasma (PMID 33724628)
- piperlongumine inhibits the reaction [[Streptozocin affects lipid catabolic process] which results in increased abundance of Lipid Peroxides], in Pancreas (PMID 33724628)
- pirfenidone inhibits the reaction [[Paraquat affects lipid catabolic process] which results in increased abundance of Lipid Peroxides], in Lung (PMID 28696894)
- puerarin inhibits the reaction [[1-Methyl-4-phenylpyridinium affects lipid catabolic process] which results in increased abundance of Lipid Peroxides], in PC12 Cells (PMID 32763437)
- Rutin inhibits the reaction [[[Copper Sulfate results in increased abundance of Copper] which affects lipid catabolic process] which results in increased abundance of Lipid Peroxides], in Brain (PMID 32881150)
- Silymarin inhibits the reaction [[Ethanol affects lipid catabolic process] which results in increased abundance of Lipid Peroxides], in Liver (PMID 34346143)
- [[sodium arsenite results in increased abundance of Arsenic] which affects lipid catabolic process] which results in increased abundance of Lipid Peroxides, in Heart (PMID 31584213)
- [Streptozocin affects lipid catabolic process] which results in increased abundance of Lipid Peroxides, in Plasma (PMID 33724628)
- [Streptozocin affects lipid catabolic process] which results in increased abundance of Lipid Peroxides, in Pancreas (PMID 33724628)
- [Streptozocin affects lipid catabolic process] which results in increased abundance of Lipid Peroxides, in Hippocampus (PMID 34352274)
- [[Streptozocin co-treated with Niacinamide co-treated with Dronabinol] results in increased lipid catabolic process] which results in increased abundance of Lipid Peroxides, in Kidney (PMID 31081965)
- [[Streptozocin co-treated with Niacinamide] results in increased lipid catabolic process] which results in increased abundance of Lipid Peroxides, in Kidney (PMID 31081965)
- Thioctic Acid inhibits the reaction [[Carbon Tetrachloride affects lipid catabolic process] which results in increased abundance of Lipid Peroxides], in Liver (PMID 29233029)
- trans-sodium crocetinate inhibits the reaction [[Arsenic Trioxide affects lipid catabolic process] which results in increased abundance of Lipid Peroxides], in Kidney (PMID 32919218)
- zingerone inhibits the reaction [[9,10-Dimethyl-1,2-benzanthracene results in increased lipid catabolic process] which results in increased abundance of Lipid Peroxides], in Plasma (PMID 31476248)
- zingerone inhibits the reaction [[9,10-Dimethyl-1,2-benzanthracene results in increased lipid catabolic process] which results in increased abundance of Lipid Peroxides], in Mammary Glands, Animal (PMID 31476248)
- alpha-pinene inhibits the reaction [[Isoproterenol results in increased lipid oxidation] which results in increased abundance of Lipid Peroxides], in Plasma (PMID 32602371)
- alpha-pinene inhibits the reaction [[Isoproterenol results in increased lipid oxidation] which results in increased abundance of Lipid Peroxides], in Heart (PMID 32602371)
- alpha-Tocopherol inhibits the reaction [[Chlorpyrifos results in increased lipid oxidation] which results in increased abundance of Lipid Peroxides], in Lung (PMID 25233897)
- Apigenin inhibits the reaction [[Isoproterenol results in increased lipid oxidation] which results in increased abundance of Lipid Peroxides], in Myoblasts, Cardiac, Cell Line (PMID 30152906)
- [Arsenic results in increased lipid oxidation] which results in increased abundance of Lipid Peroxides, in Mitochondria, Liver (PMID 24295472)
- [Arsenic results in increased lipid oxidation] which results in increased abundance of Lipid Peroxides, in Liver (PMID 25062976)
- [Arsenic Trioxide results in increased lipid oxidation] which results in increased abundance of Lipid Peroxides, in Heart (PMID 26560635)
- Ascorbic Acid inhibits the reaction [[Arsenic results in increased lipid oxidation] which results in increased abundance of Lipid Peroxides], in Mitochondria, Liver (PMID 24295472)
- asiatic acid inhibits the reaction [[Streptozocin affects lipid oxidation] which results in increased abundance of Lipid Peroxides], in Plasma (PMID 26286522)
- [barium chloride results in increased lipid oxidation] which results in increased abundance of Lipid Peroxides, in Liver (PMID 26732703)
- [basil oil affects lipid oxidation] which results in decreased abundance of Lipid Peroxides, in Liver (PMID 35126122)
- basil oil inhibits the reaction [[cyfluthrin affects lipid oxidation] which results in increased abundance of Lipid Peroxides], in Liver (PMID 35126122)
- bisabolol inhibits the reaction [[Isoproterenol results in increased lipid oxidation] which results in increased abundance of Lipid Peroxides], in Plasma (PMID 30088836)
- bisabolol inhibits the reaction [[Isoproterenol results in increased lipid oxidation] which results in increased abundance of Lipid Peroxides], in Heart (PMID 30088836)
- [bisphenol A results in increased lipid oxidation] which results in increased abundance of Lipid Peroxides, in Kidney, Cells, Cultured (PMID 37718616)
- [[Blood Glucose deficiency co-treated with Oxygen deficiency] results in increased lipid oxidation] which results in increased abundance of Lipid Peroxides, in Ileum (PMID 29427784)
- [[Cadmium Chloride results in increased abundance of Cadmium] which affects lipid oxidation] which results in increased abundance of Lipid Peroxides, in Plasma (PMID 26089033)
- [Chlorpyrifos results in increased lipid oxidation] which results in increased abundance of Lipid Peroxides, in Testis (PMID 31823260)
- [Chlorpyrifos results in increased lipid oxidation] which results in increased abundance of Lipid Peroxides, in Lung (PMID 25233897)
- [[Cholesterol, Dietary co-treated with Cholic Acid] results in increased lipid oxidation] which results in increased abundance of Lipid Peroxides, in Plasma (PMID 33845646)
- [[Cholesterol, Dietary co-treated with Cholic Acid] results in increased lipid oxidation] which results in increased abundance of Lipid Peroxides, in Heart (PMID 33845646)
- [Curcumin co-treated with alpha-Tocopherol] inhibits the reaction [[Chlorpyrifos results in increased lipid oxidation] which results in increased abundance of Lipid Peroxides], in Lung (PMID 25233897)
- Curcumin inhibits the reaction [[Chlorpyrifos results in increased lipid oxidation] which results in increased abundance of Lipid Peroxides], in Lung (PMID 25233897)
- [cyfluthrin affects lipid oxidation] which results in increased abundance of Lipid Peroxides, in Liver (PMID 35126122)
- Dexamethasone inhibits the reaction [[Oleic Acid results in increased lipid oxidation] which results in increased abundance of Lipid Peroxides], in Lung (PMID 37696682)
- diallyl trisulfide inhibits the reaction [[Arsenic results in increased lipid oxidation] which results in increased abundance of Lipid Peroxides], in Mitochondria, Liver (PMID 24295472)
- diallyl trisulfide inhibits the reaction [[Arsenic results in increased lipid oxidation] which results in increased abundance of Lipid Peroxides], in Liver (PMID 25062976)
- [Diazinon results in increased lipid oxidation] which results in increased abundance of Lipid Peroxides, in Aorta (PMID 27353299)
- [Dibutyl Phthalate results in increased lipid oxidation] which results in increased abundance of Lipid Peroxides, in Testis (PMID 25172463)
- [[Dietary Fats co-treated with Streptozocin] results in increased lipid oxidation] which results in increased abundance of Lipid Peroxides, in Plasma (PMID 36169646)
- [[Diethylnitrosamine co-treated with Thioacetamide] results in increased lipid oxidation] which results in increased abundance of Lipid Peroxides, in Liver (PMID 28943392)
- [Doxorubicin results in increased lipid oxidation] which results in increased abundance of Lipid Peroxides, in Myocytes, Cardiac, Cells, Cultured (PMID 34648132)
- epigallocatechin gallate inhibits the reaction [[Ethanol results in increased lipid oxidation] which results in increased abundance of Lipid Peroxides], in Liver (PMID 20020850)
- epigallocatechin gallate inhibits the reaction [[Ethanol results in increased lipid oxidation] which results in increased abundance of Lipid Peroxides], in Plasma (PMID 20020850)
- [erastin results in increased lipid oxidation] which results in increased abundance of Lipid Peroxides, in PC12 Cells (PMID 32937103)
- [Ethanol results in increased lipid oxidation] which results in increased abundance of Lipid Peroxides, in Liver (PMID 20020850)
- ferrostatin-1 inhibits the reaction [[Matrines affects lipid oxidation] which results in increased abundance of Lipid Peroxides], in Heart, Cells, Cultured (PMID 38723914)
- Glyburide inhibits the reaction [[Streptozocin affects lipid oxidation] which results in increased abundance of Lipid Peroxides], in Plasma (PMID 26286522)
- gossypin inhibits the reaction [[Oleic Acid results in increased lipid oxidation] which results in increased abundance of Lipid Peroxides], in Lung (PMID 37696682)
- Grape Seed Proanthocyanidins inhibits the reaction [[[Cadmium Chloride results in increased abundance of Cadmium] which affects lipid oxidation] which results in increased abundance of Lipid Peroxides], in Plasma (PMID 26089033)
- [Isoproterenol results in increased lipid oxidation] which results in increased abundance of Lipid Peroxides, in Heart (PMID 25537132, 30088836, 32602371)
- [Isoproterenol results in increased lipid oxidation] which results in increased abundance of Lipid Peroxides, in Myoblasts, Cardiac, Cell Line (PMID 30152906)
- [Isoproterenol results in increased lipid oxidation] which results in increased abundance of Lipid Peroxides, in Plasma (PMID 30088836, 32602371, 33242989)
- [lead acetate results in increased lipid oxidation] which results in increased abundance of Lipid Peroxides, in Mammary Glands, Animal (PMID 27492863)
- [lead acetate results in increased lipid oxidation] which results in increased abundance of Lipid Peroxides, in Milk (PMID 27492863)
- [lead acetate results in increased lipid oxidation] which results in increased abundance of Lipid Peroxides, in Brain (PMID 27492863)
- [Matrines affects lipid oxidation] which results in increased abundance of Lipid Peroxides, in Heart, Cells, Cultured (PMID 38723914)
- nerolidol inhibits the reaction [[[Dietary Fats co-treated with Streptozocin] results in increased lipid oxidation] which results in increased abundance of Lipid Peroxides], in Plasma (PMID 36169646)
- NFE2L2 protein inhibits the reaction [[erastin results in increased lipid oxidation] which results in increased abundance of Lipid Peroxides], in PC12 Cells (PMID 32937103)
- [Oils, Volatile affects lipid oxidation] which results in decreased abundance of Lipid Peroxides, in Liver (PMID 35126122)
- Oils, Volatile inhibits the reaction [[cyfluthrin affects lipid oxidation] which results in increased abundance of Lipid Peroxides], in Liver (PMID 35126122)
- [Oleic Acid results in increased lipid oxidation] which results in increased abundance of Lipid Peroxides, in Lung (PMID 37696682)
- [Permethrin results in decreased lipid oxidation] which results in decreased abundance of Lipid Peroxides, in Corpus Striatum (PMID 31175960)
- Plant Extracts inhibits the reaction [[barium chloride results in increased lipid oxidation] which results in increased abundance of Lipid Peroxides], in Liver (PMID 26732703)
- Plant Extracts inhibits the reaction [[Chlorpyrifos results in increased lipid oxidation] which results in increased abundance of Lipid Peroxides], in Testis (PMID 31823260)
- [poly(methyl vinyl ether-co-maleic anhydride) results in increased lipid oxidation] which results in increased abundance of Lipid Peroxides, in Ileum (PMID 29427784)
- [Potassium Dichromate results in increased lipid oxidation] which results in increased abundance of Lipid Peroxides, in Ovary (PMID 26348139)
- [Potassium Dichromate results in increased lipid oxidation] which results in increased abundance of Lipid Peroxides, in Sertoli Cells (PMID 28192182)
- protocatechuic acid methyl ester inhibits the reaction [[Sodium Fluoride results in increased lipid oxidation] which results in increased abundance of Lipid Peroxides], in Lung (PMID 29758312)
- Quercetin inhibits the reaction [[Isoproterenol results in increased lipid oxidation] which results in increased abundance of Lipid Peroxides], in Heart (PMID 25537132)
- [Reactive Oxygen Species results in increased lipid oxidation] which results in increased abundance of Lipid Peroxides, in Prefrontal Cortex (PMID 29085557)
- RSL3 compound promotes the reaction [[Matrines affects lipid oxidation] which results in increased abundance of Lipid Peroxides], in Heart, Cells, Cultured (PMID 38723914)
- [Silver results in decreased lipid oxidation] which results in decreased abundance of Lipid Peroxides, in Brain (PMID 26277626)
- [Sodium Fluoride results in increased lipid oxidation] which results in increased abundance of Lipid Peroxides, in Lung (PMID 29758312)
- [Streptozocin affects lipid oxidation] which results in increased abundance of Lipid Peroxides, in Plasma (PMID 26286522)
- [Uranyl Nitrate results in increased lipid oxidation] which results in increased abundance of Lipid Peroxides, in Hippocampus (PMID 25743749)
- Vincristine inhibits the reaction [[Isoproterenol results in increased lipid oxidation] which results in increased abundance of Lipid Peroxides], in Heart (PMID 25537132)
- zingerone inhibits the reaction [[[Cholesterol, Dietary co-treated with Cholic Acid] results in increased lipid oxidation] which results in increased abundance of Lipid Peroxides], in Plasma (PMID 33845646)
- zingerone inhibits the reaction [[[Cholesterol, Dietary co-treated with Cholic Acid] results in increased lipid oxidation] which results in increased abundance of Lipid Peroxides], in Heart (PMID 33845646)
- zingiberene inhibits the reaction [[Isoproterenol results in increased lipid oxidation] which results in increased abundance of Lipid Peroxides], in Plasma (PMID 33242989)
- zingiberene inhibits the reaction [[Isoproterenol results in increased lipid oxidation] which results in increased abundance of Lipid Peroxides], in Heart (PMID 33242989)
- nanocurcumin inhibits the reaction [[Tartrazine results in increased response to oxidative stress] which results in increased abundance of Lipid Peroxides], in Blood (PMID 33316931)
- [Tartrazine results in increased response to oxidative stress] which results in increased abundance of Lipid Peroxides, in Blood (PMID 33316931)
